microRNA: hsa-miR-1237-3p
Species: Homo sapiens
Database: DIANA-TarBase

Experimentally supported targets (2):
RPL4, ZNF106
